MNXR102151: Uptake of vaccenic acid by cells

Reaction: diphosphate (MNXM11) [side 1] + Vaccenyl coenzyme A (MNXM4868) [side 1] + AMP (MNXM728294) [side 1] = 3 H(+) (MNXM1) [side 1] + ATP (MNXM3) [side 1] + CoA (MNXM727276) [side 1] + vaccenic acid (MNXM739463) [side 2]
Mass and charge balanced. Transport between compartments.
Compounds:
- diphosphate (MNXM11; chebi:33019), HO7P2, charge -3, SMILES [H]OP(=O)([O-])OP(=O)([O-])[O-]
- Vaccenyl coenzyme A (MNXM4868; biggM:vacccoa), C39H68N7O17P3S, charge 0, SMILES CCCCCC/C=C\CCCCCCCCCC(=O)SCCN=C(O)CCN=C(O)C(O)C(C)(C)COP(=O)(O)OP(=O)(O)OC[C@H]1O[C@@H](N2C=NC3=C(N)N=CN=C32)[C@H](O)[C@@H]1OP(=O)(O)O
- AMP (MNXM728294; chebi:456215), C10H12N5O7P, charge -2, SMILES NC1=NC=NC2=C1N=CN2[C@@H]1O[C@H](COP(=O)([O-])[O-])[C@@H](O)[C@H]1O
- H(+) (MNXM1; mnx:PROTON), H, charge 1, SMILES [H+]
- ATP (MNXM3; chebi:30616), C10H12N5O13P3, charge -4, SMILES NC1=NC=NC2=C1N=CN2[C@@H]1O[C@H](COP(=O)([O-])OP(=O)([O-])OP(=O)([O-])[O-])[C@@H](O)[C@H]1O
- CoA (MNXM727276; chebi:57287), C21H32N7O16P3S, charge -4, SMILES CC(C)(COP(=O)([O-])OP(=O)([O-])OC[C@H]1O[C@@H](N2C=NC3=C2N=CN=C3N)[C@H](O)[C@@H]1OP(=O)([O-])[O-])[C@@H](O)C(=O)NCCC(=O)NCCS
- vaccenic acid (MNXM739463; chebi:36023), C18H34O2, charge 0, SMILES CCCCCCC=CCCCCCCCCCC(=O)O

The same reaction in each source database:
- BiGG OCT11EFATP (Uptake of vaccenic acid by cells): AMP C10H12N5O7P [cytosol] + Diphosphate [cytosol] + Vaccenyl coenzyme A [cytosol] = ATP C10H12N5O13P3 [cytosol] + Coenzyme A [cytosol] + Vaccenic acid [extracellular]
